Reaction: GDP + a beta-D-GlcNAc-(1->2)-alpha-D-Man-(1->3)-[beta-D-GlcNAc-(1->2)-alpha-D-Man-(1->6)]-[beta-D-Xyl-(1->2)]-beta-D-Man-(1->4)-beta-D-GlcNAc-(1->4)-[alpha-L-Fuc-(1->3)]-beta-D-GlcNAc}-N-Asn-[protein] = GDP-beta-L-fucose + GnGn-GP
Not balanced or not checked.

The same reaction in each source database:
- ModelSEED: GDP-beta-L-fucose + GnGn-GP = GDP + 2 H+ + N(4)-{N-acetyl-beta-D-glucosaminyl-(1,2)-alpha-D-mannosyl-(1,3)-[N-acetyl-beta-D-glucosaminyl-(1,2)-alpha-D-mannosyl-(1,6)]-beta-D-mannosyl-(1,4)-N-acetyl-beta-D-glucosaminyl-(1,4)-[alpha-L-fucosyl-(1,3)]-N-acetyl-beta-D-glucosaminyl}asparagine

Names: GDP-L-Fuc:N-acetyl-beta-D-glucosaminide alpha1,3-fucosyltransferase; 2.4.1.214-RXN.c; GDP-L-Fuc:Asn-linked GlcNAc alpha1,3-fucosyltransferase; GDP-fucose:beta-N-acetylglucosamine (Fuc to (Fucalpha1->6GlcNAc)-Asn-peptide) alpha1->3-fucosyltransferase; glycoprotein 3-alpha-L-fucosyltransferase
EC numbers: 2.4.1.214 (glycoprotein 3-alpha-L-fucosyltransferase)
Source identifiers: ModelSEED rxn17566
MetaNetX MNXR198405
